PTPRF (protein tyrosine phosphatase, receptor type, F)
Signalling relations curated in SPIKE. Organism: Homo sapiens.

Upstream: ADAM17 inhibits (-) PTPRF by proteolytic processing [Ruhe 2006, PMID 16478662]
Downstream: PTPRF activates (+) DAPK1 by dephosphorylation [Wang 2007, PMID 17803936]
Downstream: PTPRF activates (+) CTNNB1. Extracted automatically from Kegg XML filespath:hsa04520
Interacts with: SKIL (Y2H) [PMID 15231748]; PRPF40A (IP) [PMID 15231748, 16713569]; PPFIA1 (IP) [PMID 16713569]; PTPRF [PMID 15978577]; PTPRF [PMID 15978577]; ZNF512B (Y2H) [PMID 15231748]; CAV1 [PMID 12176037]